ABCC12: innate immunity interactions
Curated in InnateDB. Organism: Homo sapiens.

- ABCC12 interacts with EGR1 (physical association; ABCC12 dna). chromatin immunoprecipitation assay, prostate cancer cell line, PMID 19032775